Organism: Homo sapiens

Regulation collected from pathway and interaction resources:
NFE2L2 (Nuclear factor erythroid 2-related factor 2) regulates transcription of [this gene product] [TransmiR; PMID 22581777]

Target: hsa-miR-1207-3p
Identifier: MIMAT0005872